PPARGC1B (Homo sapiens): relations recorded in Comparative Toxicogenomics Database
This database curates links between chemicals and genes. Its gene-to-gene pairs are inferred by rule, often only because both genes are linked to the same chemical, so the cited papers may not show a direct effect.

PPARGC1B has its expression controlled by NOG [PMID 27188386].
PPARGC1B has its state changed by ADIPOQ [PMID 19081562, 29389661]; AKR1C3 [PMID 19010312, 20036328, 29389661]; BMP15 [PMID 22366471, 29389661]; BMP2 [PMID 23313114, 29389661]; CGA [PMID 19501113, 20378682, 22451503, 29389661]; CGB3 [PMID 8263139, 18191855, 19368227, 20130263, 22429990, 22461451 and 2 more]; CGB5 [PMID 8263139, 18191855, 19368227, 20130263, 22429990, 22461451 and 2 more]; CGB8 [PMID 8263139, 18191855, 19368227, 20130263, 22429990, 22461451 and 2 more]; COMT [PMID 15288375, 29389661]; CYP19A1 [PMID 9435150, 16024248, 16030167, 16054388, 16569475, 21259292 and 4 more]; CYP1A1 [PMID 29389661, 31374317]; CYP2C19 [PMID 9714305, 29389661]; ESR1 [PMID 16061840, 29389661]; ESRRA [PMID 20351196, 29389661]; FGF8 [PMID 29389661]; FGF9 [PMID 22798350, 29389661]; FSHB [PMID 8263139, 17028438, 18535249, 19081562, 19501113, 22067323 and 12 more]; GDF9 [PMID 22366471, 29389661]; HSD17B1 [PMID 16054388, 18855374, 29389661]; HSD17B12 [PMID 16166196, 17280614, 17641292, 29389661]; HSD17B2 [PMID 16054388, 29389661]; HSD17B4 [PMID 16054388, 29389661]; HSD17B7 [PMID 16054388, 29389661]; IGF1 [PMID 17656051, 19081562, 21239528, 21315524, 22798350, 23152920 and 2 more]; IGF2 [PMID 24055520, 29389661].
PPARGC1B has its state changed by LHB [PMID 8263139, 19394185, 23433069, 29389661]; NAMPT [PMID 23315983, 29389661]; PRL [PMID 2943108, 12650681, 29389661]; SULT1E1 [PMID 29389661]; TGFB1 [PMID 18635743, 29389661]; TNF [PMID 16030167, 29389661].
PPARGC1B is affected by 17beta-estradiol [PMID 23019147, 29389661, 31614463, 36828454]; 1alpha,25-dihydroxy-2beta-(3-hydroxypropoxy)vitamin D3 [PMID 20947021]; 3,3',4,4',5-pentachlorobiphenyl [PMID 35618242]; 4,4'-sulfonyldiphenol [PMID 29389661]; Arsenic [PMID 25304211]; Copper [PMID 20971185]; FR900359 [PMID 37730182]; N(alpha)-methyl-L-tryptophan [PMID 31054353]; N-methyl-4-phenylpyridinium [PMID 24810058]; aflatoxin B1 [PMID 30157460]; belinostat [PMID 26272509, 27188386]; benzo[a]pyrene [PMID 27901495]; bisphenol A [PMID 25181051, 26063408, 30467747, 31601247, 32156529, 36828454]; cisplatin [PMID 27594783]; colforsin daropate hydrochloride [PMID 16357189]; crocidolite asbestos [PMID 17331233]; dioxygen [PMID 26516004]; disodium selenite [PMID 18175754]; dorsomorphin [PMID 27188386]; entinostat [PMID 26272509, 27188386]; etoposide [PMID 26259609]; formaldehyde [PMID 20655997]; genistein [PMID 23019147, 32186404]; hydrogen peroxide [PMID 20044591]; menadione [PMID 20044591].
PPARGC1B is affected by methylmercury compound [PMID 22129749]; oxaloacetic acid [PMID 26811028]; panobinostat [PMID 26272509, 27188386]; paracetamol [PMID 29067470]; quercetin [PMID 32530119]; silicon dioxide [PMID 25895662]; sodium arsenite [PMID 34032870]; sunitinib [PMID 31533062]; tamoxifen [PMID 30467747, 32530119]; trans-piceid [PMID 31926197]; trichostatin A [PMID 26272509, 27188386]; tris(2-butoxyethyl) phosphate [PMID 29024780]; valproic acid [PMID 23179753, 24383497, 25979313, 26272509, 27188386]; zearalenone [PMID 36828454].
PPARGC1B is in a complex with ESR1; RXRA; VDR.